Pathway figure: Simplified diagram depicting the proposed signaling pathway of the CB1 activation that inhibits the activity of small GTPase RhoA to inhibit motility of PC-3 cells
Paper: Cannabinoid Receptor Type 1 (CB1) Activation Inhibits Small GTPase RhoA Activity and Regulates Motility of Prostate Carcinoma Cells. Kasem Nithipatikom, et al. Endocrinology. 2012 Jan;153(1):29-41. PMC3249681, Fig. 8
Text mining of the figure suggests these Homo sapiens genes: RAC1, CDC42, RHOA

Caption: A simplified diagram depicting the proposed signaling pathway of the CB1 activation that inhibits the activity of small GTPase RhoA to inhibit motility of PC-3 cells. PC-3 cells have undetectable endogenous AEA and very low expression of FAAH, a membrane enzyme that hydrolyzes AEA and 2-AG (, ). However, PC-3 cells have high specific hydrolysis activity for 2-AG (, ) in the membrane fractions (). The binding sites of CB1 have been suggested to be in the transmembrane domains (–). Thus, the inhibition of enzymes hydrolyzing EC is important for an increase of EC concentrations, the CB1 activation and the activity of CB1 signaling pathway(s) to inhibit cell motility.
